# Phosphoserine phosphatase, chloroplastic (PSP, UniProt O82796)

Organism: Arabidopsis thaliana
EC: 3.1.3.3

## Reactions catalysed
DL-O-Phosphoserine + Water => Phosphate + L-Serine

## Function
Catalyzes the last step in the plastidial phosphorylated pathway of serine biosynthesis (PPSB). The reaction mechanism proceeds via the formation of a phosphoryl-enzyme intermediates. Required for embryo, pollen and root development. May be required preferentially for serine biosynthesis in non-photosynthetic tissues.